Pathway: protein ubiquitination
Organism: Salmo salar (Atlantic salmon)

Class: Protein modification

Member: F-box/LRR-repeat protein 15, gene fbxl15, UniProt B5X441
  Location: Cytoplasm
  Function: Substrate recognition component of a SCF (SKP1-CUL1-F-box protein) E3 ubiquitin-protein ligase complex which mediates the ubiquitination and subsequent proteasomal degradation of target proteins. Acts as a positive regulator of the BMP signaling pathway. Required for dorsal/ventral pattern formation (By similarity).
Member: F-box/LRR-repeat protein 5, gene fbxl5, UniProt C0HAC0
  Cofactors: [2Fe-2S] cluster
  Location: Cytoplasm, perinuclear region. Nucleus
  Function: Component of some SCF (SKP1-cullin-F-box) protein ligase complex that plays a central role in iron homeostasis by promoting the ubiquitination and subsequent degradation of ireb2/irp2. Upon high iron and oxygen level, it specifically recognizes and binds ireb2/irp2, promoting its ubiquitination and degradation by the proteasome (By similarity).
Member: E3 ubiquitin-protein ligase RBX1, gene rbx1, UniProt Q8QG64, EC 2.3.2.27, 2.3.2.32
  S-ubiquitinyl-[E2 ubiquitin-conjugating enzyme]-L-cysteine + [acceptor protein]-L-lysine = [E2 ubiquitin-conjugating enzyme]-L-cysteine + N(6)-ubiquitinyl-[acceptor protein]-L-lysine.
  S-[NEDD8-protein]-yl-[E2 NEDD8-conjugating enzyme]-L-cysteine + [cullin]-L-lysine = [E2 NEDD8-conjugating enzyme]-L-cysteine + N(6)-[NEDD8-protein]-yl-[cullin]-L-lysine.
  Location: Cytoplasm. Nucleus
  Function: E3 ubiquitin ligase component of multiple cullin-RING-based E3 ubiquitin-protein ligase (CRLs) complexes which mediate the ubiquitination and subsequent proteasomal degradation of target proteins, including proteins involved in cell cycle progression, signal transduction, transcription and transcription-coupled nucleotide excision repair. CRLs complexes and ARIH1 collaborate in tandem to mediate ubiquitination of target proteins, ARIH1 mediating addition of the first ubiquitin on CRLs targets. The functional specificity of the E3 ubiquitin-protein ligase complexes depends on the variable substrate recognition components. Promotes the neddylation of CUL1, CUL2, CUL4 and CUL4 via its interaction with UBE2M.
  Evidence for the pathway: by similarity
Member: E3 ubiquitin-protein ligase rnf146, gene rnf146, UniProt C0HBT3, EC 2.3.2.27
  S-ubiquitinyl-[E2 ubiquitin-conjugating enzyme]-L-cysteine + [acceptor protein]-L-lysine = [E2 ubiquitin-conjugating enzyme]-L-cysteine + N(6)-ubiquitinyl-[acceptor protein]-L-lysine.
  Regulation: The RING-type domain is predominantly in an inactive state. Poly-ADP-ribose-binding triggers the allosteric switch to the RING-active state, promoting E3 ubiquitin-protein ligase activity.
  Location: Cytoplasm, cytosol. Nucleus
  Evidence for the pathway: by similarity
